7,8-dihydroneopterin triphosphate biosynthesis in Clostridium botulinum (strain Loch Maree / Type A3)

Class: Cofactor biosynthesis

Sub-pathway: 7,8-dihydroneopterin triphosphate from GTP
Step 1 of 1: GTP cyclohydrolase 1, gene folE (CLK_1035), UniProt B1L1S1, EC 3.5.4.16
  GTP + H2O = 7,8-dihydroneopterin 3'-triphosphate + formate + H(+) [RHEA:17473]
  Evidence for the pathway: by sequence model
